neurotrimin
KEGG ortholog K06774
Symbol: HNT

Functional classification:
- KEGG Orthology (KO) > Brite Hierarchies > Protein families: signaling and cellular processes > Cell adhesion molecules
- Cell adhesion molecules > Immunoglobulin superfamily > IgLON family

Genes in model organisms:
- Homo sapiens (human): NTM
- Mus musculus (house mouse): Ntm
- Rattus norvegicus (rat): Ntm

References:
- Liu J et al. The cloning and preliminarily functional analysis of the human neurotrimin gene. Sci China C Life Sci 47:158-64 (2004) doi:10.1360/03yc0072
